Insulin-like growth factor receptor signaling pathway 2 (Mouse)
Organism: Mus musculus
Type: Gene Ontology causal activity model

Steps, upstream to downstream:
1. receptor ligand activity, enabled by Igf2 [PMID 9281335]
   part of: insulin-like growth factor receptor signaling pathway [PMID 9281335]
   directly positively regulates (+) step 2 (Igf1r insulin-like growth factor receptor activity) [PMID 9281335]
2. insulin-like growth factor receptor activity, enabled by Igf1r [PMID 33567274]
   part of: insulin-like growth factor receptor signaling pathway [PMID 9281335]
   directly positively regulates (+) step 3 (Igf1r protein tyrosine kinase activity) [PMID 33567274]
3. protein tyrosine kinase activity, enabled by Igf1r [PMID 7799946]
   part of: insulin-like growth factor receptor signaling pathway [PMID 9281335]
   directly positively regulates (+) step 4 (Shc1 transmembrane receptor protein tyrosine kinase adaptor activity) [PMID 8776723]
4. transmembrane receptor protein tyrosine kinase adaptor activity, enabled by Shc1 [PMID 7799946]
   part of: insulin-like growth factor receptor signaling pathway [PMID 8776723]
   directly positively regulates (+) step 5 (Grb2 guanyl-nucleotide exchange factor adaptor activity)
5. guanyl-nucleotide exchange factor adaptor activity, enabled by Grb2 [PMID 12354753]
   part of: insulin-like growth factor receptor signaling pathway [PMID 33567274]
   directly positively regulates (+) step 6 (Sos1 guanyl-nucleotide exchange factor activity) [PMID 12354753]
6. guanyl-nucleotide exchange factor activity, enabled by Sos1 [PMID 7799946]
   part of: insulin-like growth factor receptor signaling pathway [PMID 33567274]
   directly positively regulates (+) step 7 (Kras protein-membrane adaptor activity)
7. protein-membrane adaptor activity, enabled by Kras [PMID 12354753]
   part of: insulin-like growth factor receptor signaling pathway [PMID 33302159]
   directly positively regulates (+) step 8 (Raf1 MAP kinase kinase kinase activity) [PMID 12354753]
8. MAP kinase kinase kinase activity, enabled by Raf1 [PMID 12354753]
   part of: insulin-like growth factor receptor signaling pathway [PMID 33567274]
   directly positively regulates (+) step 13 (Map2k5 MAP kinase kinase activity); step 10 (Map2k1 MAP kinase kinase activity); step 9 (Map2k2 MAP kinase kinase activity)
9. MAP kinase kinase activity, enabled by Map2k2
   part of: insulin-like growth factor receptor signaling pathway [PMID 15047180]
   directly positively regulates (+) step 12 (Mapk3 MAP kinase activity); step 11 (Mapk1 MAP kinase activity)
10. MAP kinase kinase activity, enabled by Map2k1
   part of: insulin-like growth factor receptor signaling pathway [PMID 15047180]
   directly positively regulates (+) step 12 (Mapk3 MAP kinase activity); step 11 (Mapk1 MAP kinase activity)
11. MAP kinase activity, enabled by Mapk1
   part of: insulin-like growth factor receptor signaling pathway [PMID 29348399]
12. MAP kinase activity, enabled by Mapk3
   part of: insulin-like growth factor receptor signaling pathway [PMID 29348399]
13. MAP kinase kinase activity, enabled by Map2k5 [PMID 19654213]
   part of: insulin-like growth factor receptor signaling pathway [PMID 19654213]
   directly positively regulates (+) step 14 (Mapk7 MAP kinase activity) [PMID 19654213]
14. MAP kinase activity, enabled by Mapk7
   part of: insulin-like growth factor receptor signaling pathway [PMID 19654213]

Gene products: Grb2, Igf1r, Igf2, Kras, Map2k1, Map2k2, Map2k5, Mapk1, Mapk3, Mapk7, Raf1, Shc1, Sos1